TMEM177: pathway-derived functional interactions
Reactome functional interaction network. Organism: Homo sapiens.

- TMEM177 is acted on by [catalysis] COA3, COA5, COQ10A, COQ10B, COX11, COX15, COX16, COX18, COX19, SCO1, SCO2.
- TMEM177 is functionally linked, without direction, to [same complex, shared input] MT-CO2.
- TMEM177 is functionally linked, without direction, to [same complex] COX20.
- TMEM177 is functionally linked, without direction, to [shared input] COX17.